Air Pollutants (part 55 of 72)
Homo sapiens, Comparative Toxicogenomics Database, MeSH D000393

- [Air Pollutants results in increased abundance of Particulate Matter analog] which results in decreased expression of SLC25A1 mRNA (PMID 38156290)
- [Air Pollutants results in increased abundance of Particulate Matter] which results in decreased expression of SLC25A1 mRNA (PMID 38156290)
- [Air Pollutants results in increased abundance of Particulate Matter] which results in decreased expression of SLC25A10 mRNA (PMID 38156290)
- [Air Pollutants results in increased abundance of Particulate Matter] which results in decreased expression of SLC25A12 mRNA (PMID 38156290)
- [Air Pollutants results in increased abundance of [Acrolein co-treated with methacrylaldehyde co-treated with alpha-pinene co-treated with Ozone]] which results in increased oxidation of SLC25A13 mRNA (PMID 32699268)
- [Smoke results in increased abundance of Air Pollutants] which results in increased expression of SLC25A14 mRNA (PMID 38245732)
- [Air Pollutants results in increased abundance of Particulate Matter] which results in decreased expression of SLC25A17 mRNA (PMID 37586242)
- [Air Pollutants results in increased abundance of Particulate Matter] which results in decreased expression of SLC25A20 mRNA (PMID 37586242)
- [Air Pollutants results in increased abundance of [Acrolein co-treated with methacrylaldehyde co-treated with alpha-pinene co-treated with Ozone]] which results in increased oxidation of SLC25A22 mRNA (PMID 32699268)
- [Air Pollutants results in increased abundance of Ozone] which affects the expression of SLC25A22 mRNA (PMID 35430440)
- [Air Pollutants results in increased abundance of Particulate Matter analog] which results in decreased expression of SLC25A23 mRNA (PMID 38156290)
- [Air Pollutants results in increased abundance of Particulate Matter] which results in decreased expression of SLC25A23 mRNA (PMID 38156290)
- [Air Pollutants results in increased abundance of Particulate Matter] which results in decreased expression of SLC25A24 mRNA (PMID 37586242)
- [Air Pollutants results in increased abundance of [Acrolein co-treated with methacrylaldehyde co-treated with alpha-pinene co-treated with Ozone]] which results in decreased expression of SLC25A25 mRNA (PMID 32699268)
- [Air Pollutants results in increased abundance of Nitrogen Dioxide] which results in increased methylation of SLC25A28 gene (PMID 27448387)
- [Air Pollutants results in increased abundance of Particulate Matter] which results in increased expression of SLC25A29 mRNA (PMID 37586242)
- [Air Pollutants results in increased abundance of [Acrolein co-treated with methacrylaldehyde co-treated with alpha-pinene co-treated with Ozone]] which results in increased expression of SLC25A3 mRNA (PMID 32699268)
- [Air Pollutants results in increased abundance of [Acrolein co-treated with methacrylaldehyde co-treated with alpha-pinene co-treated with Ozone]] which results in decreased expression of SLC25A32 mRNA (PMID 32699268)
- [Air Pollutants results in increased abundance of Particulate Matter] which results in decreased expression of SLC25A32 mRNA (PMID 37586242)
- [Air Pollutants results in increased abundance of Particulate Matter analog] which results in increased expression of SLC25A33 mRNA (PMID 38156290)
- [Air Pollutants results in increased abundance of Particulate Matter] which results in decreased expression of SLC25A33 mRNA (PMID 37586242)
- [Air Pollutants results in increased abundance of Particulate Matter] which results in increased expression of SLC25A33 mRNA (PMID 38156290)
- [Air Pollutants results in increased abundance of Ozone] which affects the expression of SLC25A34 mRNA (PMID 35430440)
- [Air Pollutants results in increased abundance of [Acrolein co-treated with methacrylaldehyde co-treated with alpha-pinene co-treated with Ozone]] which results in increased oxidation of SLC25A36 mRNA (PMID 32699268)
- [Air Pollutants results in increased abundance of [Acrolein co-treated with methacrylaldehyde co-treated with alpha-pinene co-treated with Ozone]] which results in decreased expression of SLC25A37 mRNA (PMID 32699268)
- [Air Pollutants results in increased abundance of Ozone] which affects the expression of SLC25A38 mRNA (PMID 35430440)
- [Air Pollutants results in increased abundance of Particulate Matter] which results in decreased expression of SLC25A38 mRNA (PMID 37586242)
- [Air Pollutants results in increased abundance of Particulate Matter] which results in decreased expression of SLC25A40 mRNA (PMID 37586242)
- [Air Pollutants results in increased abundance of Particulate Matter] which results in decreased expression of SLC25A43 mRNA (PMID 37586242)
- [Air Pollutants results in increased abundance of [Acrolein co-treated with methacrylaldehyde co-treated with alpha-pinene co-treated with Ozone]] which results in decreased expression of SLC25A44 mRNA (PMID 32699268)
- [Air Pollutants results in increased abundance of Particulate Matter] which results in decreased expression of SLC25A46 mRNA (PMID 37586242)
- [Air Pollutants results in increased abundance of Nitrogen Dioxide] which affects the methylation of SLC25A48 gene (PMID 38723642)
- [Air Pollutants results in increased abundance of Particulate Matter] which affects the methylation of SLC25A48 gene (PMID 38723642)
- [Air Pollutants results in increased abundance of [Acrolein co-treated with methacrylaldehyde co-treated with alpha-pinene co-treated with Ozone]] which results in increased oxidation of SLC25A5 mRNA (PMID 32699268)
- [Air Pollutants results in increased abundance of Particulate Matter] which results in decreased expression of SLC25A5 mRNA (PMID 37586242)
- [Air Pollutants results in increased abundance of Particulate Matter analog] which results in decreased expression of SLC25A51 mRNA (PMID 38156290)
- [Air Pollutants results in increased abundance of Particulate Matter] which results in increased expression of SLC26A1 mRNA (PMID 37586242)
- [Air Pollutants results in increased abundance of [Acrolein co-treated with methacrylaldehyde co-treated with alpha-pinene co-treated with Ozone]] which results in increased expression of SLC26A11 mRNA (PMID 32699268)
- [Air Pollutants results in increased abundance of Particulate Matter] which results in increased expression of SLC26A11 mRNA (PMID 38156290)
- [Air Pollutants results in increased abundance of Particulate Matter analog] which results in decreased expression of SLC26A2 mRNA (PMID 38156290)
- [Air Pollutants results in increased abundance of Particulate Matter] which results in decreased expression of SLC26A2 mRNA (PMID 37586242, 38156290)
- [Air Pollutants results in increased abundance of [Acrolein co-treated with methacrylaldehyde co-treated with alpha-pinene co-treated with Ozone]] which results in increased oxidation of SLC26A6 mRNA (PMID 32699268)
- [Air Pollutants results in increased abundance of Particulate Matter] which results in increased expression of SLC27A2 mRNA (PMID 38156290)
- [Air Pollutants results in increased abundance of Ozone] which affects the expression of SLC27A4 mRNA (PMID 35430440)
- [Air Pollutants results in increased abundance of Particulate Matter] which results in decreased expression of SLC27A4 mRNA (PMID 38156290)
- [Air Pollutants results in increased abundance of [Acrolein co-treated with methacrylaldehyde co-treated with alpha-pinene co-treated with Ozone]] which results in decreased expression of SLC29A1 mRNA (PMID 32699268)
- [Air Pollutants results in increased abundance of Ozone] which affects the expression of SLC29A1 mRNA (PMID 35430440)
- [Air Pollutants results in increased abundance of [Acrolein co-treated with methacrylaldehyde co-treated with alpha-pinene co-treated with Ozone]] which results in increased expression of SLC29A2 mRNA (PMID 32699268)
- [Air Pollutants results in increased abundance of Particulate Matter analog] which results in decreased expression of SLC29A3 mRNA (PMID 38156290)
- [Air Pollutants results in increased abundance of Particulate Matter] which results in decreased expression of SLC29A3 mRNA (PMID 38156290)
- [Air Pollutants results in increased abundance of Particulate Matter] which results in decreased expression of SLC2A10 mRNA (PMID 37586242)
- [Air Pollutants results in increased abundance of Particulate Matter] which results in increased expression of SLC2A10 mRNA (PMID 38156290)
- [Air Pollutants results in increased abundance of Particulate Matter] which results in decreased expression of SLC2A12 mRNA (PMID 38156290)
- [Air Pollutants results in increased abundance of Ozone] which affects the expression of SLC2A13 mRNA (PMID 35430440)
- [[Coal results in increased abundance of Smoke] which results in increased abundance of Air Pollutants] which results in increased expression of SLC2A14 mRNA (PMID 26468118)
- [[Coal results in increased abundance of Smoke] which results in increased abundance of Air Pollutants] which results in increased expression of SLC2A3 mRNA (PMID 26468118)
- [Air Pollutants results in increased abundance of Particulate Matter analog] which results in decreased expression of SLC2A4 mRNA (PMID 38156290)
- [Air Pollutants results in increased abundance of Ozone] which affects the expression of SLC2A4RG mRNA (PMID 35430440)
- [Air Pollutants results in increased abundance of Particulate Matter] which results in increased expression of SLC2A4RG mRNA (PMID 37586242)
- [Air Pollutants results in increased abundance of Particulate Matter] which results in increased expression of SLC30A1 mRNA (PMID 38156290)
- [Air Pollutants results in increased abundance of Particulate Matter analog] which results in increased expression of SLC30A2 mRNA (PMID 38156290)
- [Air Pollutants results in increased abundance of Particulate Matter] which results in increased expression of SLC30A2 mRNA (PMID 38156290)
- [Air Pollutants results in increased abundance of Particulate Matter] which results in increased expression of SLC30A3 mRNA (PMID 38156290)
- [[Coal results in increased abundance of Smoke] which results in increased abundance of Air Pollutants] which results in decreased expression of SLC30A4 mRNA (PMID 26468118)
- [Air Pollutants results in increased abundance of [Acrolein co-treated with methacrylaldehyde co-treated with alpha-pinene co-treated with Ozone]] which results in increased oxidation of SLC30A6 mRNA (PMID 32699268)
- [Air Pollutants results in increased abundance of Particulate Matter] which results in decreased expression of SLC30A9 mRNA (PMID 37586242)
- [Air Pollutants results in increased abundance of Particulate Matter] which results in increased expression of SLC31A1 mRNA (PMID 38156290)
- [Air Pollutants results in increased abundance of Particulate Matter] which results in decreased expression of SLC31A2 mRNA (PMID 37586242)
- [Air Pollutants results in increased abundance of Particulate Matter] which results in increased expression of SLC33A1 mRNA (PMID 38156290)
- [Air Pollutants results in increased abundance of Particulate Matter analog] which results in decreased expression of SLC33A2 mRNA (PMID 38156290)
- [Air Pollutants results in increased abundance of Particulate Matter] which results in decreased expression of SLC33A2 mRNA (PMID 38156290)
- [Air Pollutants results in increased abundance of Particulate Matter] which results in increased expression of SLC34A2 mRNA (PMID 37586242)
- [Smoke results in increased abundance of Air Pollutants] which results in decreased expression of SLC34A2 mRNA (PMID 38245732)
- [Air Pollutants results in increased abundance of [Acrolein co-treated with methacrylaldehyde co-treated with alpha-pinene co-treated with Ozone]] which results in increased oxidation of SLC35A1 mRNA (PMID 32699268)
- [Air Pollutants results in increased abundance of Particulate Matter] which results in decreased expression of SLC35A1 mRNA (PMID 37586242)
- [Air Pollutants results in increased abundance of Ozone] which affects the expression of SLC35A2 mRNA (PMID 35430440)
- [Air Pollutants results in increased abundance of Particulate Matter] which results in decreased expression of SLC35A3 mRNA (PMID 37586242)
- [Air Pollutants results in increased abundance of Particulate Matter] which results in decreased expression of SLC35A5 mRNA (PMID 37586242)
- [Air Pollutants results in increased abundance of Particulate Matter] which results in increased expression of SLC35B1 mRNA (PMID 38156290)
- [Smoke results in increased abundance of Air Pollutants] which results in decreased expression of SLC35B1 mRNA (PMID 38245732)
- [Air Pollutants results in increased abundance of [Acrolein co-treated with methacrylaldehyde co-treated with alpha-pinene co-treated with Ozone]] which results in increased oxidation of SLC35B2 mRNA (PMID 32699268)
- [Air Pollutants results in increased abundance of Particulate Matter] which results in decreased expression of SLC35B3 mRNA (PMID 37586242)
- [Air Pollutants results in increased abundance of Particulate Matter] which results in decreased expression of SLC35B4 mRNA (PMID 37586242)
- [Air Pollutants results in increased abundance of Particulate Matter] which results in decreased expression of SLC35D1 mRNA (PMID 37586242)
- [Air Pollutants results in increased abundance of Particulate Matter] which results in increased expression of SLC35D4 mRNA (PMID 37586242, 38156290)
- [Air Pollutants results in increased abundance of [Acrolein co-treated with methacrylaldehyde co-treated with alpha-pinene co-treated with Ozone]] which results in increased oxidation of SLC35E1 mRNA (PMID 32699268)
- [Air Pollutants results in increased abundance of Particulate Matter] which results in increased expression of SLC35E2A mRNA (PMID 37586242)
- [Air Pollutants results in increased abundance of Particulate Matter] which results in decreased expression of SLC35E3 mRNA (PMID 37586242)
- [Smoke results in increased abundance of Air Pollutants] which results in increased expression of SLC35E4 mRNA (PMID 38245732)
- [[Coal results in increased abundance of Smoke] which results in increased abundance of Air Pollutants] which results in decreased expression of SLC35F2 mRNA (PMID 26468118)
- [Smoke results in increased abundance of Air Pollutants] which results in decreased expression of SLC35F2 mRNA (PMID 38245732)
- [Air Pollutants results in increased abundance of [Acrolein co-treated with methacrylaldehyde co-treated with alpha-pinene co-treated with Ozone]] which results in increased oxidation of SLC35F5 mRNA (PMID 32699268)
- [Air Pollutants results in increased abundance of Particulate Matter analog] which results in increased expression of SLC35G2 mRNA (PMID 38156290)
- [Air Pollutants results in increased abundance of Particulate Matter] which results in decreased expression of SLC35G2 mRNA (PMID 37586242)
- [Air Pollutants results in increased abundance of Particulate Matter] which results in increased expression of SLC35G2 mRNA (PMID 38156290)
- [Air Pollutants results in increased abundance of Particulate Matter analog] which results in increased expression of SLC37A2 mRNA (PMID 38156290)
- [Air Pollutants results in increased abundance of Particulate Matter] which results in increased expression of SLC37A2 mRNA (PMID 38156290)
- [Air Pollutants results in increased abundance of [Acrolein co-treated with methacrylaldehyde co-treated with alpha-pinene co-treated with Ozone]] which results in decreased expression of and results in increased oxidation of SLC37A3 mRNA (PMID 32699268)
- [Air Pollutants results in increased abundance of Particulate Matter] which results in decreased expression of SLC37A3 mRNA (PMID 37586242)
- [Air Pollutants results in increased abundance of [Acrolein co-treated with methacrylaldehyde co-treated with alpha-pinene co-treated with Ozone]] which affects the expression of SLC37A4 mRNA (PMID 32699268)
- [Air Pollutants results in increased abundance of Particulate Matter] which results in decreased expression of SLC37A4 mRNA (PMID 38156290)
- [Air Pollutants results in increased abundance of Ozone] which affects the expression of SLC38A10 mRNA (PMID 35430440)
- [Air Pollutants results in increased abundance of Particulate Matter] which results in increased expression of SLC38A10 mRNA (PMID 37586242)
- [Air Pollutants results in increased abundance of [Acrolein co-treated with methacrylaldehyde co-treated with alpha-pinene co-treated with Ozone]] which results in decreased expression of SLC38A12 mRNA (PMID 32699268)
- [Air Pollutants results in increased abundance of [Acrolein co-treated with methacrylaldehyde co-treated with alpha-pinene co-treated with Ozone]] which affects the expression of SLC38A2 mRNA (PMID 32699268)
- [Air Pollutants results in increased abundance of Particulate Matter] which results in decreased expression of SLC38A2 mRNA (PMID 37586242)
- [Smoke results in increased abundance of Air Pollutants] which results in decreased expression of SLC38A2 mRNA (PMID 38245732)
- [Air Pollutants results in increased abundance of Particulate Matter] which results in decreased expression of SLC38A4 mRNA (PMID 38156290)
- [Air Pollutants results in increased abundance of [Acrolein co-treated with methacrylaldehyde co-treated with alpha-pinene co-treated with Ozone]] which results in increased oxidation of SLC38A5 mRNA (PMID 32699268)
- [Air Pollutants results in increased abundance of Particulate Matter] which results in decreased expression of SLC38A6 mRNA (PMID 37586242)
- [Air Pollutants results in increased abundance of Particulate Matter] which results in decreased expression of SLC38A9 mRNA (PMID 37586242)
- [Air Pollutants results in increased abundance of [Acrolein co-treated with methacrylaldehyde co-treated with alpha-pinene co-treated with Ozone]] which results in increased oxidation of SLC39A10 mRNA (PMID 32699268)
- [Air Pollutants results in increased abundance of Ozone] which affects the expression of SLC39A10 mRNA (PMID 35430440)
- [Air Pollutants results in increased abundance of Particulate Matter analog] which results in decreased expression of SLC39A10 mRNA (PMID 38156290)
- [Air Pollutants results in increased abundance of Particulate Matter] which results in decreased expression of SLC39A10 mRNA (PMID 37586242, 38156290)
- [Air Pollutants results in increased abundance of Particulate Matter] which results in increased expression of SLC39A4 mRNA (PMID 37586242)
- [Air Pollutants results in increased abundance of Particulate Matter] which results in decreased expression of SLC39A6 mRNA (PMID 37586242)
- [Air Pollutants results in increased abundance of [Acrolein co-treated with methacrylaldehyde co-treated with alpha-pinene co-treated with Ozone]] which results in increased expression of SLC39A9 mRNA (PMID 32699268)
- [Air Pollutants results in increased abundance of [Acrolein co-treated with methacrylaldehyde co-treated with alpha-pinene co-treated with Ozone]] which results in decreased expression of SLC3A2 mRNA (PMID 32699268)
- [Air Pollutants results in increased abundance of Ozone] which affects the expression of SLC3A2 mRNA (PMID 35430440)
- [Air Pollutants results in increased abundance of Particulate Matter] which results in increased expression of SLC3A2 mRNA (PMID 38156290)
- [Smoke results in increased abundance of Air Pollutants] which results in increased expression of SLC3A2 mRNA (PMID 38245732)
- [Air Pollutants results in increased abundance of Particulate Matter] which results in decreased expression of SLC40A1 mRNA (PMID 37586242)
- [Air Pollutants results in increased abundance of Particulate Matter] which results in increased expression of SLC43A1 mRNA (PMID 38156290)
- [Air Pollutants results in increased abundance of Ozone] which affects the expression of SLC43A2 mRNA (PMID 35430440)
- [Air Pollutants results in increased abundance of [Acrolein co-treated with methacrylaldehyde co-treated with alpha-pinene co-treated with Ozone]] which results in increased oxidation of SLC43A3 mRNA (PMID 32699268)
- [Air Pollutants results in increased abundance of Ozone] which affects the expression of SLC43A3 mRNA (PMID 35430440)
- [Air Pollutants results in increased abundance of [Acrolein co-treated with methacrylaldehyde co-treated with alpha-pinene co-treated with Ozone]] which results in increased oxidation of SLC44A1 mRNA (PMID 32699268)
- [Air Pollutants results in increased abundance of Particulate Matter] which results in decreased expression of SLC44A1 mRNA (PMID 38156290)
- [Smoke results in increased abundance of Air Pollutants] which results in increased expression of SLC44A1 mRNA (PMID 38245732)
- [Air Pollutants results in increased abundance of Particulate Matter analog] which results in decreased expression of SLC44A3 mRNA (PMID 38156290)
- [Air Pollutants results in increased abundance of Particulate Matter] which results in decreased expression of SLC44A3 mRNA (PMID 38156290)
- [Air Pollutants results in increased abundance of Particulate Matter] which results in increased expression of SLC44A4 mRNA (PMID 37586242)
- [Smoke results in increased abundance of Air Pollutants] which results in increased expression of SLC44A4 mRNA (PMID 38245732)
- [Air Pollutants results in increased abundance of Particulate Matter analog] which results in decreased expression of SLC45A1 mRNA (PMID 38156290)
- [Air Pollutants results in increased abundance of Ozone] which affects the expression of SLC45A4 mRNA (PMID 35430440)
- [Air Pollutants results in increased abundance of Particulate Matter analog] which results in increased expression of SLC45A4 mRNA (PMID 38156290)
- [Air Pollutants results in increased abundance of Particulate Matter] which results in increased expression of SLC45A4 mRNA (PMID 38156290)
- [Air Pollutants results in increased abundance of Particulate Matter] which results in decreased expression of SLC47A2 mRNA (PMID 38156290)
- [Air Pollutants results in increased abundance of Particulate Matter] which results in increased expression of SLC49A3 mRNA (PMID 37586242)
- [Smoke results in increased abundance of Air Pollutants] which results in increased expression of SLC4A11 mRNA (PMID 38245732)
- [Air Pollutants results in increased abundance of Particulate Matter] which results in decreased expression of SLC4A1AP mRNA (PMID 37586242)
- [Air Pollutants results in increased abundance of Ozone] which affects the expression of SLC4A2 mRNA (PMID 35430440)
- [Air Pollutants results in increased abundance of Particulate Matter] which results in decreased expression of SLC4A2 mRNA (PMID 38156290)
- [Air Pollutants results in increased abundance of Particulate Matter analog] which results in decreased expression of SLC4A3 mRNA (PMID 38156290)
- [Air Pollutants results in increased abundance of [Acrolein co-treated with methacrylaldehyde co-treated with alpha-pinene co-treated with Ozone]] which results in decreased expression of SLC4A7 mRNA (PMID 32699268)
- [Smoke results in increased abundance of Air Pollutants] which results in increased expression of SLC51B mRNA (PMID 38245732)
- [Air Pollutants results in increased abundance of [Acrolein co-treated with methacrylaldehyde co-treated with alpha-pinene co-treated with Ozone]] which affects the expression of SLC52A2 mRNA (PMID 32699268)
- [Smoke results in increased abundance of Air Pollutants] which results in decreased expression of SLC5A5 mRNA (PMID 38245732)
- [Smoke results in increased abundance of Air Pollutants] which results in increased expression of SLC5A8 mRNA (PMID 38245732)
- [Air Pollutants results in increased abundance of Particulate Matter] which results in decreased expression of SLC61A1 mRNA (PMID 37586242)
- [Air Pollutants results in increased abundance of Particulate Matter] which results in increased expression of SLC66A1 mRNA (PMID 38156290)
- [Air Pollutants results in increased abundance of Ozone] which affects the expression of SLC67A1 mRNA (PMID 35430440)
- [Smoke results in increased abundance of Air Pollutants] which results in increased expression of SLC67A1 mRNA (PMID 38245732)
- [Air Pollutants results in increased abundance of [Acrolein co-treated with methacrylaldehyde co-treated with alpha-pinene co-treated with Ozone]] which results in increased expression of SLC67A2 mRNA (PMID 32699268)
- [Air Pollutants results in increased abundance of Particulate Matter] which results in increased expression of SLC6A14 mRNA (PMID 37586242)
- [Air Pollutants results in increased abundance of Particulate Matter analog] which results in increased expression of SLC6A15 mRNA (PMID 38156290)
- [Air Pollutants results in increased abundance of Particulate Matter] which affects the methylation of SLC6A3 gene (PMID 35835166)
- [Air Pollutants results in increased abundance of [Acrolein co-treated with methacrylaldehyde co-treated with alpha-pinene co-treated with Ozone]] which results in increased oxidation of SLC6A6 mRNA (PMID 32699268)
- [Air Pollutants results in increased abundance of Ozone] which affects the expression of SLC6A6 mRNA (PMID 35430440)
- [Air Pollutants results in increased abundance of Particulate Matter] which results in increased expression of SLC6A6 mRNA (PMID 38156290)
- [Air Pollutants results in increased abundance of Particulate Matter analog] which results in decreased expression of SLC6A8 mRNA (PMID 38156290)
- [Air Pollutants results in increased abundance of Particulate Matter] which results in increased expression of SLC6A8 mRNA (PMID 38200189)
- [Air Pollutants results in increased abundance of Particulate Matter analog] which results in increased expression of SLC6A9 mRNA (PMID 38156290)
- [Air Pollutants results in increased abundance of Particulate Matter] which results in increased expression of SLC6A9 mRNA (PMID 37586242, 38156290)
- [Air Pollutants results in increased abundance of Particulate Matter] which results in decreased expression of SLC71A1 mRNA (PMID 37586242)
- [Air Pollutants results in increased abundance of Ozone] which affects the expression of SLC75A1 mRNA (PMID 35430440)
- [Air Pollutants results in increased abundance of Particulate Matter] which results in decreased expression of SLC75A1 mRNA (PMID 38156290)
- [Air Pollutants results in increased abundance of Particulate Matter analog] which results in increased expression of SLC7A1 mRNA (PMID 38156290)
- [Air Pollutants results in increased abundance of Particulate Matter] which results in increased expression of SLC7A1 mRNA (PMID 38156290)
- [Air Pollutants results in increased abundance of [Acrolein co-treated with methacrylaldehyde co-treated with alpha-pinene co-treated with Ozone]] which results in decreased expression of SLC7A11 mRNA (PMID 32699268)
- [Air Pollutants results in increased abundance of Particulate Matter analog] which results in increased expression of SLC7A11 mRNA (PMID 38156290)
- [Air Pollutants results in increased abundance of Particulate Matter] which results in decreased expression of SLC7A11 protein (PMID 35608139)
- [Air Pollutants results in increased abundance of Particulate Matter] which results in increased expression of SLC7A11 mRNA (PMID 30278417, 38156290)
- [Smoke results in increased abundance of Air Pollutants] which results in increased expression of SLC7A11 mRNA (PMID 38245732)
- [Air Pollutants results in increased abundance of [Acrolein co-treated with methacrylaldehyde co-treated with alpha-pinene co-treated with Ozone]] which results in decreased expression of and results in increased oxidation of SLC7A2 mRNA (PMID 32699268)
- [Air Pollutants results in increased abundance of Particulate Matter] which results in decreased expression of SLC7A4 mRNA (PMID 38156290)
- [Air Pollutants results in increased abundance of Particulate Matter analog] which results in increased expression of SLC7A5 mRNA (PMID 38156290)
- [Air Pollutants results in increased abundance of Ozone] which affects the expression of SLC7A6OS mRNA (PMID 35430440)
- [Air Pollutants results in increased abundance of Particulate Matter] which results in decreased expression of SLC7A7 mRNA (PMID 37586242, 38156290)
- [Air Pollutants results in increased abundance of Ozone] which affects the expression of SLC8A1 mRNA (PMID 35430440)
- [Air Pollutants results in increased abundance of Particulate Matter] which results in increased expression of SLC8B1 mRNA (PMID 37586242)
- [Air Pollutants results in increased abundance of Ozone] which affects the expression of SLC9A1 mRNA (PMID 35430440)
- [Air Pollutants results in increased abundance of Particulate Matter] which results in increased expression of SLC9A1 mRNA (PMID 38156290)
- [Air Pollutants results in increased abundance of Particulate Matter] which results in increased expression of SLC9A3 mRNA (PMID 37586242)
- [Air Pollutants results in increased abundance of Particulate Matter] which results in increased expression of SLC9A3R2 mRNA (PMID 37586242)
- [Air Pollutants results in increased abundance of [Acrolein co-treated with methacrylaldehyde co-treated with alpha-pinene co-treated with Ozone]] which results in increased expression of SLC9A6 mRNA (PMID 32699268)
- [Air Pollutants results in increased abundance of Particulate Matter] which results in decreased expression of SLC9A6 mRNA (PMID 37586242)
- [Air Pollutants results in increased abundance of Ozone] which affects the expression of SLC9A8 mRNA (PMID 35430440)
- [Air Pollutants results in increased abundance of Ozone] which affects the expression of SLC9D1 mRNA (PMID 35430440)
- SLCO1B1 gene SNP affects the susceptibility to [Air Pollutants results in increased abundance of Nitrogen Dioxide] (PMID 29681089)
- SLCO1B1 gene SNP affects the susceptibility to [Air Pollutants results in increased abundance of Particulate Matter] (PMID 29681089)
- SLCO1B3 gene SNP affects the susceptibility to [Air Pollutants results in increased abundance of Particulate Matter] (PMID 29681089)
- [Air Pollutants results in increased abundance of Ozone] which affects the expression of SLCO3A1 mRNA (PMID 35430440)
